EC 1.17.99.3: 3alpha,7alpha,12alpha-trihydroxy-5beta-cholestanoyl-CoA 24-hydroxylase (BRENDA)
Reaction: (25R)-3alpha,7alpha,12alpha-trihydroxy-5beta-cholestan-26-oyl-CoA + H2O + acceptor = (24R,25R)-3alpha,7alpha,12alpha,24-tetrahydroxy-5beta-cholestan-26-oyl-CoA + reduced acceptor
Class: Oxidoreductases > Acting on CH or CH2 groups > With unknown physiological acceptors
Synonyms: 3alpha,7alpha,12alpha-trihydroxy-5beta-cholestan-26-oate 24-hydroxylase, 3alpha,7alpha,12alpha-trihydroxy-5beta-cholestanoyl-CoA oxidase, alpha,7alpha,12alpha-trihydroxy-5beta-cholestanoyl-CoA oxidase, THC-CoA oxidase, THCA-CoA oxidase, THCCox, Trihydroxycoprostanoyl-CoA oxidase
KEGG pathways: Primary bile acid biosynthesis
MetaCyc pathways: bile acid biosynthesis, neutral pathway

Schepers, L.; Van Veldhoven, P.P.; Casteels, M.; Eyssen, H.J.; Mannaerts, G.P. Presence of three acyl-CoA oxidases in rat liver peroxisomes. An inducible fatty acyl-CoA oxidase, a noninducible fatty acyl-CoA oxidase, and a noninducible trihydroxycoprostanoyl-CoA oxidase (1990), J. Biol. Chem., 265, 5242-5246.
Organisms: Rattus norvegicus
Natural substrates and products: noninducible enzyme
Localisation: peroxisome
Source tissue: liver
Subunits: dimer (2 * 69000, SDS-PAGE)
Molecular weight: 69000 Da (2 * 69000, SDS-PAGE); 139000 Da (gel filtration)
pI: 7.1
Purification: partial
Names used: THC-CoA oxidase

Pedersen, J.I.; Veggan, T.; Bjorkhem, I. Substrate stereospecificity in oxidation of (25S)-3alpha,7alpha,12alpha-trihydroxy-5beta-cholestanoyl-CoA by peroxisomal trihydroxy-5beta-cholestanoyl-CoA oxidase (1996), Biochem. Biophys. Res. Commun., 224, 37-42.
Organisms: Oryctolagus cuniculus
Substrates and products: (25S)-3alpha,7alpha,12alpha-trihydroxy-5beta-cholestanoyl-CoA + H2O + acceptor -> (24E)-3alpha,7alpha,12alpha-trihydroxy-5beta-cholest-24-en-27-oic acid + reduced acceptor (no activity with (25R)-3alpha,7alpha,12alpha-trihydroxy-5beta-cholestanoyl-CoA)
Localisation: peroxisome
Source tissue: liver
Names used: 3alpha,7alpha,12alpha-trihydroxy-5beta-cholestanoyl-CoA oxidase

van Veldhoven, P.P.; van Rompuy, P.; Vanhooren, J.C.; Mannaerts, G.P. Purification and further characterization of peroxisomal trihydroxycoprostanoyl-CoA oxidase from rat liver (1994), Biochem. J., 304, 195-200.
Organisms: Rattus norvegicus
Substrates and products: 2-methylhexanoyl-CoA + H2O + acceptor -> 3-hydroxy-2-methylhexanoyl-CoA + reduced acceptor; 2-methylpalmitoyl-CoA + H2O + acceptor -> 3-hydroxy-2-methylhexandecanoyl-CoA + reduced acceptor; pristanoyl-CoA + H2O + acceptor -> 3-hydroxy-1,6,10,14-tetramethylpentadecanoyl-CoA + reduced acceptor; trihydroxycoprostanoyl-CoA + H2O + acceptor -> 3alpha,7alpha,12alpha,24-tetrahydroxycoprostanoyl-CoA + reduced acceptor
Cofactors: FAD (contains most likely 2 mol of loosely bound FAD per mol of enzyme)
Activators (+): 1,2-Butanediol (activates); 1,2-propanediol (activates); 1,3-Propanediol (activates); 2,3-Butanediol (activates); albumin (required)
Localisation: peroxisome
Source tissue: liver
Subunits: dimer (2 * 68800, SDS-PAGE)
Molecular weight: 68800 Da (2 * 68800, SDS-PAGE); 120000 Da (gel filtration); 175000 Da (non-denaturing PAGE)
Stability: in presence of dithiothreitol, the enzyme is very stable in high concentrations of ethylene glycol,1,2-propanediol, 1,3-propanediol, 1,2-butanediol, 2,3-butanediol and 1,3-butanediol, 40-60 v/v
Organic solvents: 1,2-butanediol (40-60 v/v, in presence of dithiothreitol, the enzyme is very stable); 1,2-propanediol (40-60 v/v, in presence of dithiothreitol, the enzyme is very stable); 1,3-butanediol (40-60 v/v, in presence of dithiothreitol, the enzyme is very stable); 1,3-propanediol (40-60 v/v, in presence of dithiothreitol, the enzyme is very stable); 2,3-butanediol (40-60 v/v, in presence of dithiothreitol, the enzyme is very stable); Ethylene glycol (40-60 v/v, in presence of dithiothreitol, the enzyme is very stable)
Names used: THCCox; Trihydroxycoprostanoyl-CoA oxidase

Baumgart, E.; Vanhooren, J.C.; Fransen, M.; van Leuven, F.; Fahimi, H.D.; van Veldhoven, P.P.; Mannaerts, G.P. Molecular cloning and further characterization of rat peroxisomal trihydroxycoprostanoyl-CoA oxidase (1996), Biochem. J., 320, 115-121.
Organisms: Rattus norvegicus
Protein: Acox2 (P97562)
Localisation: peroxisome
Names used: 3alpha,7alpha,12alpha-trihydroxy-5beta-cholestan-26-oate 24-hydroxylase; 3alpha,7alpha,12alpha-trihydroxy-5beta-cholestanoyl-CoA oxidase; THC-CoA oxidase; THCA-CoA oxidase; Trihydroxycoprostanoyl-CoA oxidase

Dieuaide-Noubhani, M.; Novikov, D.; Baumgart, E.; Vanhooren, J.C.T.; Fransen, M.; Goethals, M.; Vanderkerckhove, J.; van Veldhoven, P.P.; Mannaerts, G.P. Further characterization of the peroxisomal 3-hydroxyacyl-CoA dehydrogenases from rat liver. Relationship between the different dehydrogenases and evidence that fatty acids and the C27 bile acids di- and tri-hydroxycoprostanic acids are metabolized by separate multifunctional proteins (1996), Eur. J. Biochem., 240, 660-666.
Organisms: Rattus norvegicus
Localisation: peroxisome
Source tissue: liver

van Veldhoven, P.P.; Croes, K.; Asselberghs, S.; Herdewijn, P.; Mannaerts, G.P. Peroxisomal beta-oxidation of 2-methyl-branched acyl-CoA esters: stereospecific recognition of the 2S-methyl compounds by trihydroxycoprostanoyl-CoA oxidase and pristanoyl-CoA oxidase (1996), FEBS Lett., 388, 80-84.
Organisms: Rattus norvegicus
Substrates and products: (25S)-3alpha,7alpha,12alpha-trihydroxy-5beta-cholestan-26-oyl-CoA + H2O + acceptor -> 3alpha,7alpha,12alpha,24-tetrahydroxy-5beta-cholestan-26-oyl-CoA + reduced acceptor
Inhibitors (-): (25R)-3alpha,7alpha,12alpha-trihydroxy-5beta-cholestan-26-oyl-CoA
Localisation: peroxisome
Source tissue: liver
Names used: Trihydroxycoprostanoyl-CoA oxidase

Gustafsson, J. Biosynthesis of cholic acid in rat liver. 24-Hydroxylation of 3alpha,7alpha,12alpha-trihydroxy-5beta-cholestanoic acid (1975), J. Biol. Chem., 250, 8243-8247.
Organisms: Rattus norvegicus
Substrates and products: 3alpha,7alpha,12alpha-trihydroxy-5beta-cholestan-26-oyl-CoA + H2O + acceptor -> 3alpha,7alpha,12alpha,24-tetrahydroxy-5beta-cholestan-26-oyl-CoA + reduced acceptor (conversion of the coenzyme A ester is lower than with the free acid as substrate); 3alpha,7alpha,12alpha-trihydroxy-5beta-cholestanoic acid + H2O + acceptor -> 3alpha,7alpha,12alpha,24-tetrahydroxy-5beta-cholestanoic acid + reduced acceptor
Cofactors: coenzyme A (marked inhibition of reaction with 3alpha,7alpha,12alpha-trihydroxy-5beta-cholestanoic acid); FMN (slight)
Activators (+): ATP (required); GTP (stimulates to a lesser degree than ATP); ITP (stimulates to a lesser degree than ATP)
Inhibitors (-): oxygen may be obligatory since there is almost complete inhibition when the reaction is performed in an atmosphere consisting of nitrogen
Localisation: mitochondrion
Source tissue: liver
pH optimum: 7.5
pH range: 6.5-8.5 (pH 6.5: about 30% of maximal activity, pH 8.5: about 60% of maximal activity)

Casteels, M.; Schepers, L.; Van Eldere, J.; Eyssen, H.J.; Mannaerts, G.P. Inhibition of 3alpha,7alpha,12alpha-trihydroxy-5beta-cholestanoic acid oxidation and of bile acid secretion in rat liver by fatty acids (1988), J. Biol. Chem., 263, 4654-4661.
Organisms: Rattus norvegicus
Inhibitors (-): palmitoyl-CoA
Source tissue: liver

Van Veldhoven, P.P.; Vanhove, G.; Assselberghs, S.; Eyssen, H.J.; Mannaerts, G.P. Substrate specificities of rat liver peroxisomal acyl-CoA oxidases: palmitoyl-CoA oxidase (inducible acyl-CoA oxidase), pristanoyl-CoA oxidase (non-inducible acyl-CoA oxidase), and trihydroxycoprostanoyl-CoA oxidase (1992), J. Biol. Chem., 267, 20065-20074.
Organisms: Rattus norvegicus
Localisation: peroxisome
Source tissue: liver
Names used: Trihydroxycoprostanoyl-CoA oxidase

Pedersen, J.I.; Eggertsen, G.; Hellman, U.; Andersson, U.; Bjorkhem, I. Molecular cloning and expression of cDNA encoding 3alpha,7alpha,12alpha-trihydroxy-5beta-cholestanoyl-CoA oxidase from rabbit liver (1997), J. Biol. Chem., 272, 18481-18489.
Organisms: Oryctolagus cuniculus
Protein: ACOX2 (O02767)
Specific activity: 0.0453 µmol/min/mg
Source tissue: liver
Cloning: expression in COS cells
Purification: partial
Names used: alpha,7alpha,12alpha-trihydroxy-5beta-cholestanoyl-CoA oxidase

Casteels, M.; Schepers, L.; Van Veldhoven, P.P.; Eyssen, H.J.; Mannaerts, G.P. Separate peroxisomal oxidases for fatty acyl-CoAs and trihydroxycoprostanoyl-CoA in human liver (1990), J. Lipid Res., 31, 1865-1872.
Organisms: Homo sapiens
Source tissue: liver
Names used: THC-CoA oxidase; Trihydroxycoprostanoyl-CoA oxidase

Ikegawa, S.; Goto, T.; Mano, N.; Goto, J. Substrate specificity of THCA-CoA oxidases from rat liver light mitochondrial fractions on dehydrogenation of 3alpha,7alpha,12alpha-trihydroxy-5beta-cholestanoic acid CoA thioester (1998), Steroids, 63, 603-607.
Organisms: Rattus norvegicus
Substrates and products: (25S)-3alpha,7alpha,12alpha-trihydroxy-5beta-cholestan-26-oyl-CoA + H2O + acceptor -> (24R)-3alpha,7alpha,12alpha,24-tetrahydroxy-5beta-cholestan-26-oyl-CoA + reduced acceptor (the 25S epimer is a preferential substrate)
Source tissue: liver
Names used: THCA-CoA oxidase